Mechanism diagram
LncRNA LIPE-AS1 Predicts Poor Survival of Cervical Cancer and Promotes Its Proliferation and Migration via Modulating miR-195-5p/MAPK Pathway. Jie Zhang, et al. Front Oncol. 2021;11:639980. PMC8062982, F8

The mechanism diagram. During the progression of cervical cancer (CC), LIPE-AS1 is upregulated and inhibits the expression of miR-195-5p, which targets at the 3′UTR of MAP3K8 mRNA. Low level of miR-195-5p leads to overexpressed MAP3K8 thus enhancing the phosphorylation of ERK. The activation of MAPK/ERK pathway increases the proliferation, viability, invasion, and EMT of CC cells, therefore promoting the development of CC.

Text mining of the figure suggests these Homo sapiens genes: MAP3K8, MAPK3, MAPK1
